A KEGG ortholog group

Reactions catalysed
* 2 Nitric oxide + 2 Ferrocytochrome c + 2 H+ <=> Nitrous oxide + 2 Ferricytochrome c + H2O (R00294)

Functional classification
* KEGG Orthology (KO) > Not Included in Pathway or Brite > Unclassified: metabolism > Energy metabolism

Name of this ortholog: nitric oxide reductase NorF protein
KEGG ortholog K04747
Symbol: norF
